MNXR163196: 1,2-diacylglycerol 3-D-glucosyltransferase

Reaction: 1,2-diacyl-3-O-(beta-D-glucopyranosyl-(1->6)-O-beta-D-glucopyranosyl)-sn-glycerol (MNXM1091754) + 2 UDP (MNXM1102128) = 1,2-diacyl-sn-glycerol 3-phosphate (MRSA) (MNXM1092762) + 2 UDP-alpha-D-glucose (MNXM1364019)
Not balanced or not checked.
Compounds:
- 1,2-diacyl-3-O-(beta-D-glucopyranosyl-(1->6)-O-beta-D-glucopyranosyl)-sn-glycerol (MNXM1091754; biggM:3g12dgr_MRSA)
- UDP (MNXM1102128; chebi:58223), C9H11N2O12P2, charge -3, SMILES O=C1C=CN([C@@H]2O[C@H](COP(=O)([O-])OP(=O)([O-])[O-])[C@@H](O)[C@H]2O)C(=O)N1
- 1,2-diacyl-sn-glycerol 3-phosphate (MRSA) (MNXM1092762; biggM:dag_MRSA)
- UDP-alpha-D-glucose (MNXM1364019; chebi:58885), C15H22N2O17P2, charge -2, SMILES O=C1C=CN([C@@H]2O[C@H](COP(=O)([O-])OP(=O)([O-])O[C@H]3O[C@H](CO)[C@@H](O)[C@H](O)[C@H]3O)[C@@H](O)[C@H]2O)C(=O)N1

The same reaction in each source database:
- BiGG UDPG12dgrGT_MRSA (1,2-diacylglycerol 3-D-glucosyltransferase): 2 UDP C9H11N2O12P2 + 1,2-diacyl-3-O-(beta-D-glucopyranosyl-(1->6)-O-beta-D-glucopyranosyl)-sn-glycerol = 2 UDPglucose + 1,2-diacyl-sn-glycerol 3-phosphate (MRSA)
